Relations of Homo sapiens JAK1 in Comparative Toxicogenomics Database, through Pathway Commons
This database curates links between chemicals and genes. Its gene-to-gene pairs are inferred by rule, often only because both genes are linked to the same chemical, so the cited papers may not show a direct effect.

JAK1 changes the state of LIF; STAT3 [PMID 7510216, 7512451, 7521688, 7528668, 7537214, 7544001 and 67 more].
JAK1 controls expression of CASP1 [PMID 26091108]; IRF1 [PMID 18322232]; NFKB1 [PMID 33634982]; RELA [PMID 33634982].
JAK1 has its expression controlled by NOG [PMID 27188386]; SOCS3 [PMID 29031523]; TNF [PMID 30547786].
JAK1 has its state changed by AQP7 [PMID 11972053, 32406909]; AQP9 [PMID 11972053, 19341753, 32406909]; AS3MT [PMID 28537708, 32406909]; CNTF; CTSL [PMID 23968587, 32406909]; CYP1A1 [PMID 15276085, 18995957]; CYP1A2 [PMID 15276085, 18995957]; CYP1B1 [PMID 15276085, 18995957]; EPO; GSTO1 [PMID 16930657, 32406909]; IFNG [PMID 8631301, 14525967]; IL13; IL4 [PMID 8124718, 8624803, 11714803, 23124025]; IL6; OSM; PNP [PMID 12928150, 19248796, 32406909]; PTPN11 [PMID 7514165, 7777519, 8156998, 8232552, 8943354, 10022928 and 6 more]; PTPN6 [PMID 8232552, 8631301, 8943354, 10982844, 14525967, 14607831 and 4 more]; SLCO1B1 [PMID 16479312, 32406909]; SOD2.
JAK1 is affected by 17beta-estradiol [PMID 31614463]; 2,2',4,4',5,5'-hexachlorobiphenyl [PMID 19632255]; 2,3,7,8-tetrachlorodibenzodioxine [PMID 19574409]; 4-hydroxyphenyl retinamide [PMID 15059897]; 6alpha-methylprednisolone [PMID 11997017]; Arsenic [PMID 35031324, 35994080]; Arsenic Trioxide [PMID 12492118, 19951532, 33634982]; Copper [PMID 30911355]; DDT [PMID 24820114]; Fidarestat [PMID 21203431]; N-acetyl-L-cysteine [PMID 24820114]; Punicalagin [PMID 33720461]; Resveratrol [PMID 22254182, 25667456, 26911335]; Salinomycin [PMID 32822738]; aflatoxin B1 [PMID 27153756]; all-trans-retinoic acid [PMID 15498508, 21934132]; amantadine [PMID 16756086]; aristolochic acid A [PMID 33212167]; aristolochic acids [PMID 26136230]; arsenite(3-) [PMID 32406909]; baricitinib [PMID 23968543, 29687421]; benzo[a]pyrene [PMID 27901495]; benzo[a]pyrene diol epoxide I [PMID 20018196]; bisphenol A [PMID 22576693, 30816183, 32528016, 34947998]; bortezomib [PMID 20977926].
JAK1 is affected by cadmium dichloride [PMID 19635391]; capillarisin [PMID 24333736]; capsaicin [PMID 17505005]; caryophyllene [PMID 32359221]; chelator [PMID 30911355]; clozapine [PMID 36482696]; copper(II) sulfate [PMID 19549813]; cyclosporin A [PMID 25562108]; dorsomorphin [PMID 27188386]; doxorubicin [PMID 29803840]; emodin [PMID 23848338]; ethylparaben [PMID 37690743]; filipin III [PMID 19632255]; hexadecanoic acid [PMID 30547786]; hydrogen peroxide [PMID 18951874]; isoquercitrin [PMID 30597948]; isotretinoin [PMID 20436886]; loliolide [PMID 36707041]; lycopene [PMID 16886892]; mercury dichloride [PMID 16896058, 19635391]; methylmercury chloride [PMID 23458150, 28001369]; myricetin; oleic acid [PMID 30547786]; oridonin [PMID 31594861]; paracetamol [PMID 22230336].
JAK1 is affected by perfluorooctanoic acid [PMID 26879310]; phenylmercury acetate [PMID 26272509, 27188386]; ponatinib [PMID 19878872]; potassium dichromate [PMID 23718831]; quercetin [PMID 21632981, 22394507, 27175602]; rotenone [PMID 15748169, 19635391]; ruxolitinib [PMID 24820114, 24883332, 26300391]; sodium arsenite [PMID 12679051, 15116095, 34032870]; spiro compound [PMID 25320076]; sunitinib [PMID 31533062]; tamibarotene [PMID 15498508]; temozolomide [PMID 31758290]; theophylline [PMID 18951874]; tofacitinib [PMID 21155605, 21548952, 23968543, 24883332, 27708194]; torcetrapib [PMID 23228038]; trichostatin A [PMID 24935251, 28542535]; urethane [PMID 28818685]; valproic acid [PMID 20546886, 23179753, 25979313, 26272509, 27188386, 28001369 and 1 more]; zoledronic acid [PMID 24714768].
JAK1 is in a complex with ESR1; G3BP1; STAT3 [PMID 10433356, 10857556, 12039028, 12040185, 15561601].